SR9238
Homo sapiens, Comparative Toxicogenomics Database, MeSH C000593811

Interactions in context:
- SR9238 inhibits the reaction [T0901317 results in increased activity of NR1H2 protein] (PMID 31724879)
- SR9238 inhibits the reaction [T0901317 results in increased activity of NR1H3 protein] (PMID 31724879)
